EC 3.4.21.85: limulus clotting factor B

Reaction catalysed:
- Selective cleavage of 98-Arg-|-Ile-99 bond in Limulus proclotting enzyme to form active clotting enzyme
Comments:
- From the hemocyte granules of the horseshoe crabs Limulus and Tachypleus.
- Factor B is activated by factor C.
Class: Hydrolases (EC 3.-.-.-) > Acting on peptide bonds (peptidases) (EC 3.4.-.-) > Serine endopeptidases (EC 3.4.21.-)

Swiss-Prot proteins (2 in 1 organisms):
- Tachypleus tridentatus (Japanese horseshoe crab): Q27081, Q27083
